Reaction: Cyanide + trans-2-Hexenal <-> (E,2S)-2-Hydroxyhept-3-enenitrile (SABIO-RK)

Baliospermum montanum: (S)-hydroxynitrile lyase (EC 4.1.2.47), bmhnl (D1MX73). Source: S-selective hydroxynitrile lyase from a plant Baliospermum montanum: molecular characterization of recombinant enzyme (PMID 21352863).
  - trans-2-Hexenal + Cyanide => (E,2S)-2-Hydroxyhept-3-enenitrile; tissue leaf; rate law Michaelis-Menten; recombinant; pH 4, 25 °C; kcat 1.74 s^-1, Vmax 5.917e-05 mol s^-1 g^-1, kcat/Km(trans-2-Hexenal) 16 M^-1 s^-1, Km(trans-2-Hexenal) 0.11 M